Pathway: lipoprotein biosynthesis (N-acyl transfer)
Organism: Haemophilus influenzae (strain ATCC 51907 / DSM 11121 / KW20 / Rd)

Class: Protein modification

Member: Apolipoprotein N-acyltransferase, gene lnt (HI_0302), UniProt P44626, EC 2.3.1.269
  N-terminal S-1,2-diacyl-sn-glyceryl-L-cysteinyl-[lipoprotein] + a glycerophospholipid = N-acyl-S-1,2-diacyl-sn-glyceryl-L-cysteinyl-[lipoprotein] + a 2-acyl-sn-glycero-3-phospholipid + H(+) [RHEA:48228]
  Location: Cell inner membrane; Multi-pass membrane protein
  Function: Catalyzes the phospholipid dependent N-acylation of the N-terminal cysteine of apolipoprotein, the last step in lipoprotein maturation.
  Evidence for the pathway: by sequence model
